# achaete-scute complex protein
KEGG ortholog K09067
Symbol: ASCL

Diseases
Congenital central hypoventilation syndrome (H00916)

Functional classification
KEGG Orthology (KO) > Brite Hierarchies > Protein families: genetic information processing > Transcription factors
Transcription factors > Eukaryotic type > Basic helix-loop-helix (bHLH) > Achaete-Scute

Genes in model organisms
Homo sapiens (human): ASCL4, ASCL1, ASCL2, ASCL3, ASCL5
Mus musculus (house mouse): Ascl1, Ascl2, Ascl5, Ascl3, Ascl4
Drosophila melanogaster (fruit fly): ase, ac, sc, l(1)sc
Caenorhabditis elegans (nematode): hlh-14, hlh-4, hlh-6, hlh-3
Rattus norvegicus (rat): Ascl2, Ascl3, Ascl4, Ascl5, Ascl1
Danio rerio (zebrafish): 110439339, ascl1a, ascl1b

References
Wang XY et al. Achaete-scute complex homolog-1 promotes DNA repair in the lung carcinogenesis through matrix metalloproteinase-7 and O(6)-methylguanine-DNA methyltransferase. PLoS One 7:e52832 (2012) doi:10.1371/journal.pone.0052832
Guillemot F and Joyner AL. Dynamic expression of the murine Achaete-Scute homologue Mash-1 in the developing nervous system. Mech Dev 42:171-85 (1993) PMID:8217843
